a 3,N(4)-etheno-2'-deoxycytidine in double-stranded DNA + 2-oxoglutarate + O2 + H2O = a 2'-deoxycytidine in double-stranded DNA + glyoxal + succinate + CO2
Rhea reaction RHEA:70467

Left side:
- a 3,N(4)-etheno-2'-deoxycytidine in double-stranded DNA: GENERIC:17905; reactive part 3,N(4)-etheno-dCMP residue (CHEBI:189585)
- 2-oxoglutarate [2-oxoglutarate(2−)]: CHEBI:16810; formula C5H4O5, charge -2; SMILES O=C([O-])CCC(=O)C(=O)[O-]
- O2 [dioxygen]: CHEBI:15379; formula O2, charge 0; SMILES O=O
- H2O [water]: CHEBI:15377; formula H2O, charge 0; SMILES O
Right side:
- a 2'-deoxycytidine in double-stranded DNA: GENERIC:17070; reactive part dCMP residue (CHEBI:85452)
- glyoxal: CHEBI:34779; formula C2H2O2, charge 0; SMILES O=CC=O
- succinate [succinate(2−)]: CHEBI:30031; formula C4H4O4, charge -2; SMILES O=C([O-])CCC(=O)[O-]
- CO2 [carbon dioxide]: CHEBI:16526; formula CO2, charge 0; SMILES O=C=O
Reaction SMILES (left to right): *O[C@H]1C[C@H](N2C=CC3=NC=CN3C2=O)O[C@@H]1COP(*)(=O)[O-].O=C([O-])CCC(=O)C(=O)[O-].O=O.[H]O[H]>>*O[C@H]1C[C@H](N2C=CC(N)=NC2=O)O[C@@H]1COP(*)(=O)[O-].[H]C(=O)C([H])=O.O=C([O-])CCC(=O)[O-].O=C=O
Status: approved, chemically balanced.

Enzymes curated in Swiss-Prot (3 proteins, 3 organisms):
- Homo sapiens (Human): ALKBH2, DNA oxidative demethylase ALKBH2 (Q6NS38; physiological direction left-to-right; experimental; PMID:25797601)
- Bos taurus (Bovine): ALKBH2, DNA oxidative demethylase ALKBH2 (Q58DM4; physiological direction left-to-right; by similarity)
- Mus musculus (Mouse): Alkbh2, DNA oxidative demethylase ALKBH2 (Q6P6J4; physiological direction left-to-right; by similarity)

Literature: PMID:22079122, PMID:25797601
